MNXR154168: Acyl-ACP: diacylglycerol acyltransferase (18:1(9Z)/16:1(9Z)/16:1(9Z))

Reaction: Triacylglycerol (18:1(9Z)/16:1(9Z)/16:1(9Z)) (MNXM1094216) + acyl carrier protein = 1,2-Diacyl-sn-glycerol (1-(9Z)-octadecenoyl,2-(9Z)-hexadecenoyl, 18:1(9Z)/16:1(9Z)) (MNXM147343) + Cis-hexadec-9-enoyl-[acyl-carrier protein] (n-C16:1) (MNXM89949)
Not balanced or not checked.

The same reaction in each source database:
- BiGG AACPDAGAT_OLE_HDE_HDE_h (Acyl-ACP: diacylglycerol acyltransferase (18:1(9Z)/16:1(9Z)/16:1(9Z))): Acyl carrier protein + Triacylglycerol (18:1(9Z)/16:1(9Z)/16:1(9Z)) = 1,2-Diacyl-sn-glycerol (1-(9Z)-octadecenoyl,2-(9Z)-hexadecenoyl, 18:1(9Z)/16:1(9Z)) + Cis-hexadec-9-enoyl-[acyl-carrier protein] (n-C16:1)
